Klf8 (MGI:MGI:2442430)
Organism: Mus musculus
Type: Gene Ontology causal activity model

Annotated activities:
- Klf8 has DNA binding [PMID 15820306]